Pathway figure: A plausible biosynthetic pathway leading to formation of phytol in N
Paper: 2-Methyl-3-buten-2-ol (MBO) synthase expression in Nostoc punctiforme leads to over production of phytols. Dinesh Gupta, et al. Bioengineered. 2015 Jan-Feb;6(1):33-41. PMC4601345, F6

Caption: A plausible biosynthetic pathway leading to formation of phytol in N. punctiforme. In the above diagram enzymes I, 1, 2, 4, 5, 6 and 7 shown in green are potential native enzymes: IPP isomerase (enzyme I) geranyl diphosphate (GDP) synthase (enzyme 1); farnesyl diphosphate (FDP) synthase (enzyme 2); geranylgeranyl diphosphate (GGDP) synthase (enzyme 4); pyrophosphatases (enzyme 5); geranylgeranyl reductase (GGR) (enzyme 6) and geranylgeraniol (GGOH) reductase (enzyme 7). Enzyme 3 is the foreign MBO synthase. GDP synthase, FDP synthase and GGDP synthase shown in gray as 1*, 2* and 4* respectively, are bacterial class I prenyltransferases with proposed broad range substrates specificity. Solid black arrow represents already known or proposed pathways while gray arrows show plausible reactions proposed in this model. Structures are adopted from NCBI pubchem compound library (http://pubchem.ncbi.nlm.nih.gov).
